zymosterol intermediate 1 (cpd15299) in ModelSEED biochemistry

formula C28H43O3, charge -1, mass 427.0

Synonyms: intermediate-zymosterol-I

BiGG zym_int1

Formed in:
- 3 NADPH + 3 O2 + 2 H+ + 4-methylzymosterol <=> 4 H2O + 3 NADP + zymosterol intermediate 1 (rxn09621)
- 3 O2 + 4-methylzymosterol <=> zymosterol intermediate 1 (rxn12913)
Consumed in:
- NAD + zymosterol intermediate 1 <=> NADH + CO2 + zymosterol intermediate 2 (rxn09625)
- zymosterol intermediate 1 <=> CO2 + H+ + zymosterol intermediate 2 (rxn12915)